# Philanthotoxin 343
KEGG compound C13806

## Properties
- Formula: C23H41N5O3
- Exact mass: 435.3209
- Mol weight: 435.6033

## Classification
- Natural toxins > Venoms > Bee venoms > Others

## Cross-references
- CAS: 115976-93-7
- PubChem: 854051
- ChEBI: 34920
- NIKKAJI: J376.680B
